Reaction: 4 PMF [side 1] + ubiquinol-10 [side 1] + 2 Ferricytochrome c [side 1] = 4 PMF [side 2] + 2 Ferrocytochrome C [side 1] + ubiquinone-10 [side 1] + 2 H(+) [side 1]
Mass and charge balanced. Transport between compartments.
Compounds:
- PMF (MNXM01; mnx:PMF), H, charge 1, SMILES [H+]
- ubiquinol-10 (MNXM1108515; chebi:64183), C59H92O4, charge 0, SMILES COC1=C(O)C(C)=C(C/C=C(\C)CC/C=C(\C)CC/C=C(\C)CC/C=C(\C)CC/C=C(\C)CC/C=C(\C)CC/C=C(\C)CC/C=C(\C)CC/C=C(\C)CCC=C(C)C)C(O)=C1OC
- Ferricytochrome c (MNXM731954; biggM:ficytC), C42H52FeN8O6S2, charge 1, SMILES CNC(=O)C(N)CSC(C)C1=C2/C=C3\N=C(/C=C4[N-]C(=C\C5=N/C(=C\C(=C1C)[N-]2)C(C)=C5CCC(=O)O)\C(CCC(=O)O)=C\4C)C(C(C)SCC(N)C(=O)NC)=C3C.[Fe+3]
- Ferrocytochrome C (MNXM1108006; biggM:focytC), C42H52FeN8O6S2, charge 0, SMILES CNC(=O)C(N)CSC(C)C1=C2/C=C3\N=C(/C=C4[N-]C(=C\C5=N/C(=C\C(=C1C)[N-]2)C(C)=C5CCC(=O)O)\C(CCC(=O)O)=C\4C)C(C(C)SCC(N)C(=O)NC)=C3C.[Fe+2]
- ubiquinone-10 (MNXM1364539; chebi:46245), C59H90O4, charge 0, SMILES COC1=C(OC)C(=O)C(C/C=C(\C)CC/C=C(\C)CC/C=C(\C)CC/C=C(\C)CC/C=C(\C)CC/C=C(\C)CC/C=C(\C)CC/C=C(\C)CC/C=C(\C)CCC=C(C)C)=C(C)C1=O
- H(+) (MNXM1; mnx:PROTON), H, charge 1, SMILES [H+]

The same reaction in each source database:
- BiGG: 4 H+ [cytosol] + 2 Ferrocytochrome C [mitochondrion] + Ubiquinone-10 [mitochondrion] = 2 H+ [mitochondrion] + 2 Ferricytochrome c [mitochondrion] + Ubiquinol-10 [mitochondrion]
- BiGG: 2 Ferrocytochrome C [mitochondrion] + Ubiquinone-10 [mitochondrion] + 4 H+ [im] = 2 H+ [mitochondrion] + 2 Ferricytochrome c [mitochondrion] + Ubiquinol-10 [mitochondrion]
- BiGG: 2 Ferrocytochrome C [mitochondrion] + Ubiquinone-10 [mitochondrion] + 4 H+ [i] = 2 H+ [mitochondrion] + 2 Ferricytochrome c [mitochondrion] + Ubiquinol-10 [mitochondrion]

Names: Ubiquinol-6 cytochrome c reductase, Complex III; Ubiquinol-10 cytochrome c reductase, Complex III; CYOR u10mi

Source identifiers: BiGG CYOR_u10m, BiGG CYOR_u10m_cho, BiGG CYOR_u10mi
MetaNetX MNXR138194
